a trans-delta2-cis,cis-delta5,23-C42:3-[acp] (cpd28629) in ModelSEED biochemistry

formula C56H102N3O9PR2S, charge 0; SMILES *[NH2+][C@@H](COP(=O)([O-])OCC(C)(C)[C@@H](O)C(=O)NCCC(=O)NCCSC(=O)/C=C/C/C=C\CCCCCCCCCCCCCCCC/C=C\CCCCCCCCCCCCCCCCCC)C(*)=O

Synonyms: a trans-delta2-cis,cis-delta5,23-C42:3-[acyl-carrier-protein]; trans-D2-cis-cis-D5-23-C42-3-ACPs

MetaCyc trans-D2-cis-cis-D5-23-C42-3-ACPs

Formed in:
- a cis,cis-delta5,23-3-hydroxyC42:2-[acp] <=> H2O + a trans-delta2-cis,cis-delta5,23-C42:3-[acp] (rxn26590)
Consumed in:
- NADH + H+ + a trans-delta2-cis,cis-delta5,23-C42:3-[acp] <=> NAD + a cis,cis-delta5,23-C42:2-[acp] (rxn26595, EC 1.3.1.10)